MNXR154954: Transport of Taurodeoxycholate, Antiport with Bicarbonate

Reaction: hydrogencarbonate (MNXM1094693) [side 1] + taurodeoxycholate (MNXM9132) [side 2] = hydrogencarbonate (MNXM1094693) [side 2] + taurodeoxycholate (MNXM9132) [side 1]
Mass and charge balanced. Transport between compartments.
Compounds:
- hydrogencarbonate (MNXM1094693; chebi:17544), CHO3, charge -1, SMILES [H]OC(=O)[O-]
- taurodeoxycholate (MNXM9132; chebi:36261), C26H44NO6S, charge -1, SMILES C[C@H](CCC(=O)NCCS(=O)(=O)[O-])[C@H]1CC[C@H]2[C@@H]3CC[C@@H]4C[C@H](O)CC[C@]4(C)[C@H]3C[C@H](O)[C@]12C

The same reaction in each source database:
- BiGG C05463t2 (Transport of Taurodeoxycholate, Antiport with Bicarbonate): Bicarbonate [cytosol] + Taurodeoxycholate [extracellular] = Bicarbonate [extracellular] + Taurodeoxycholate [cytosol]
- VMH C05463t2: Bicarbonate [extracellular] + Taurodeoxycholic acid [cytosol] => Bicarbonate [cytosol] + Taurodeoxycholic acid [extracellular]
